naringenin biosynthesis (engineered) (MetaCyc pathway; reactions matched in BKMS-react)

1. 3 malonyl-CoA + 4-coumaroyl-CoA = 4 CoA + naringenin chalcone + 3 CO2
   enzyme: acridone synthase (EC 2.3.1.159); chalcone synthase (EC 2.3.1.74) [Arabidopsis thaliana CHS; Bacillus subtilis subsp. subtilis str. 168 bcsA]
   note: multi-step reaction; natural substrates, multi-step reaction
   ids: KEGG R01613; MetaCyc NARINGENIN-CHALCONE-SYNTHASE-RXN; SABIO-RK 1758; BRENDA BR44076
2. L-tyrosine = trans-p-hydroxycinnamate + NH3
   enzyme: tyrosine ammonia-lyase (EC 4.3.1.23); phenylalanine ammonia-lyase (EC 4.3.1.24) [Arabidopsis thaliana PAL1, PAL2, PAL3, PAL4]; phenylalanine/tyrosine ammonia-lyase (EC 4.3.1.25); tyrosine 2,3-aminomutase (EC 5.4.3.6)
   note: natural substrates
   ids: KEGG R00737; MetaCyc RXN-9697; SABIO-RK 1100; BRENDA BR48920
3. ATP + 4-coumarate + CoA = AMP + diphosphate + 4-coumaroyl-CoA
   enzyme: 4-coumarate-CoA ligase (EC 6.2.1.12) [Arabidopsis thaliana 4CL1, 4CL2, 4CL3, 4CL4, 4CLL1, 4CLL2, 4CLL3, 4CLL6, 4CLL8]; medium-chain acyl-CoA ligase (EC 6.2.1.2) [Homo sapiens ACSM2A, ACSM2B, ACSF2, ACSL3, ACSL6, ACSM1, ACSM3, ACSM4, ACSM5, ACSM6; Mus musculus Acsf2, Acsl3, Acsl6, Acsm1, Acsm2, Acsm3, Acsm4, Acsm5; Arabidopsis thaliana AAE11, AAE7]; phenylacetate-CoA ligase (EC 6.2.1.30) [Escherichia coli K-12 paaK]
   note: natural substrates
   ids: KEGG R01616; MetaCyc 4-COUMARATE--COA-LIGASE-RXN; SABIO-RK 1761; BRENDA BR63
4. naringenin chalcone = naringenin
   enzyme: chalcone isomerase (EC 5.5.1.6) [Arabidopsis thaliana CHI1, CHI2, CHI3]
   note: chalcone isomerase; natural substrates
   ids: KEGG R02446; MetaCyc APIGNAR-RXN; SABIO-RK 2380; BRENDA BS380128
Gene names in square brackets are Swiss-Prot proteins with that EC number.